MNXR170268: (+)-copalyl-diphosphate diphosphate-lyase (cyclizing, nezukol-forming)

Reaction: diphosphate (MNXM11) + nezukol (MNXM745427) = (+)-copalyl diphosphate (MNXM738940) + H2O (WATER)
Mass and charge balanced.
Compounds:
- diphosphate (MNXM11; chebi:33019), HO7P2, charge -3, SMILES [H]OP(=O)([O-])OP(=O)([O-])[O-]
- nezukol (MNXM745427; chebi:138166), C20H34O, charge 0, SMILES C=C[C@@]1(C)CC[C@H]2[C@@](O)(CC[C@H]3C(C)(C)CCC[C@@]32C)C1
- (+)-copalyl diphosphate (MNXM738940; chebi:58635), C20H33O7P2, charge -3, SMILES C=C1CC[C@H]2C(C)(C)CCC[C@]2(C)[C@H]1CC/C(C)=C/COP(=O)([O-])OP(=O)([O-])[O-]
- H2O (WATER; mnx:WATER), H2O, charge 0, SMILES [H]O[H]
EC numbers: 4.2.3.183 (nezukol synthase)

The same reaction in each source database:
- KEGG R11848 ((+)-copalyl-diphosphate diphosphate-lyase (cyclizing, nezukol-forming)): Copalyl diphosphate + H2O <=> Nezukol + Diphosphate
- MetaCyc RXN-18888: (+)-copalyl diphosphate + H2O => nezukol + diphosphate
- Rhea 54376: (+)-copalyl diphosphate + H2O = nezukol + diphosphate
- ModelSEED rxn45892: H2O + Copalyl diphosphate = PPi + H+ + nezukol
